Biological Control of Acinetobacter baumannii: In Vitro and In Vivo Activity, Limitations, and Combination Therapies
Biological Control of Acinetobacter baumannii: In Vitro and In Vivo Activity, Limitations, and Combination Therapies. Benjamin Havenga, et al. Microorganisms. 2022 May;10(5):1052. PMC9147981, F1

Schematic representation of the virulence factors associated with A. baumannii virulome. Cellular Envelope Factors (desiccation resistance, in vivo survival, evasion of host immune response): LPS—Lipopolysaccharide; CPS—Capsular polysaccharide; Outer Membrane Proteins (OMPs) (adherence, invasion, and cytotoxicity): OmpA—Outer membrane protein A; CarO—Carbapenem susceptible porin; SS – Secretions Systems (inter- and intraspecies competition, adherence, nutrient acquisition, in vivo survival): Sec—Secretory pathway; Tat—Twin-arginine system; T2SS—Type II secretion system; T5SS—Type V secretion system; T5bSS—Type Vb secretion system; T5cSS—Type Vc secretion system; CDI—Contact-dependant inhibition; Ata—Acinetobacter trimeric autotransporter; T6SS—Type VI secretion system; Phospholipases (invasion, in vivo survival): PLD—Phospholipase D; PLC—Phospholipase C; Twitching and Swarming Motility (in vivo virulence): T4P or TFP—Type IV pili; Biofilm Formation (environmental survival, adherence, and intracellular communication): Cus pili—Chaperone-usher pili; PNAG—Poly-β-(1-6)-N-acetylglucosamine; BAP or Bap—Biofilm-associated protein; eDNA—Extracellular DNA (structures not drawn to scale; adapted from Harding et al. []).Two T5SS have been identified amongst Acinetobacter spp., namely, Type Vb (T5bSS) and Type Vc (T5cSS). The T5bSS are classified as two-partner secretion (TPS) systems and have been found to be associated with increased adherence to human epithelial alveolar (A549) cells, and in vivo virulence in nematodes (Caenorhabditis elegans) and murine (BALB/c mice) models []. Another T5bSS, the contact-dependent growth inhibition (CDI) system or CdiA/CdiB system, facilitates bacterial competition through the secretion of the CdiA toxin into the cytoplasm of neighbouring bacteria [] (). Apart from T5bSS, the T5cSS, the Acinetobacter trimeric autotransporter (Ata) type Vc secretion system, has been described as multifactorial, facilitating biofilm formation, extracellular matrix/basal membrane protein (collagen IV cell) adhesion, as well as pathogenesis in murine (C57BL/6 mice) models (). The Type VI secretion system (T6SS) is primarily associated with bacterial competition (secretions of peptidoglycan hydrolyses and nucleases) and has also been observed to contribute to in vivo virulence in a larva [Galleria mellonella (G. mellonella)] model [,]. This secretion system further facilitates virulence through the release of phospholipases of which phospholipase C (PLC) and phospholipase D (PLD) have been detected and described for A. baumannii strains. Three PLDs (PLD1, PLD2, and PLD3) have then been found to mediate human serum resistance (higher propensity to cause bacteraemia), invasion of human bronchial epithelial cells (BEAS-2B), and pathogenicity in murine (C57BL/6 mice) models and larva (G. mellonella) models [] (). For example, the authors observed that pld triple mutants (Δpld1-3 triple mutant) exhibited a reduced (74.2 ± 3.6%) in vivo virulence in comparison to wild-type A. baumannii (89.8 ± 2.6%), highlighting the role of phospholipase in the pathogenesis of this opportunistic bacterium. Furthermore, PLC has been observed to contribute to human epithelial cell (FaDu) cytotoxicity, however, only under nutrient-rich conditions and during exposure to chemical stressors such as ethanol [].
